Curated chemical-gene interactions, Comparative Toxicogenomics Database (part 3 of 6)
Organism: Homo sapiens

- the compound inhibits the reaction [[[sodium arsenite results in increased abundance of Arsenic] which co-treated with Benzo(a)pyrene] results in increased stability of and results in decreased ubiquitination of MCL1 protein] (PMID 32802178)
- the compound inhibits the reaction [Pravastatin results in increased phosphorylation of MDM2 protein] (PMID 15625077)
- the compound promotes the reaction [TP73 protein binds to MDM2 promoter] (PMID 21245298)
- TP73 protein promotes the reaction [the compound results in increased expression of MIR151 mRNA] (PMID 21245298)
- the compound inhibits the reaction [TP73 protein results in decreased expression of MIR181A2 mRNA] (PMID 21245298)
- TP73 protein promotes the reaction [the compound results in increased expression of MIR190A mRNA] (PMID 21245298)
- TP73 protein promotes the reaction [the compound results in increased expression of MIR29C mRNA] (PMID 21245298)
- TP73 protein promotes the reaction [the compound results in increased expression of MIR324 mRNA] (PMID 21245298)
- [(+)-JQ1 compound co-treated with the compound] affects the expression of MIR330 mRNA (PMID 25307878)
- TP73 protein promotes the reaction [the compound results in increased expression of MIR379 mRNA] (PMID 21245298)
- TP73 protein promotes the reaction [the compound results in increased expression of MIR433 mRNA] (PMID 21245298)
- TP73 protein promotes the reaction [the compound results in increased expression of MIR503 mRNA] (PMID 21245298)
- TP73 protein promotes the reaction [the compound results in increased expression of MIR508 mRNA] (PMID 21245298)
- TP73 protein promotes the reaction [the compound results in increased expression of MIR650 mRNA] (PMID 21245298)
- TP73 protein promotes the reaction [the compound results in increased expression of MIR654 mRNA] (PMID 21245298)
- TP73 protein promotes the reaction [the compound results in increased expression of MIR758 mRNA] (PMID 21245298)
- TP73 protein promotes the reaction [the compound results in increased expression of MIR760 mRNA] (PMID 21245298)
- [ABT-737 co-treated with the compound] results in decreased expression of MKI67 protein (PMID 19773376)
- the compound results in decreased activity of [MTOR protein binds to RPTOR protein binds to MLST8 protein] (PMID 19505958)
- Curcumin inhibits the reaction [the compound results in increased expression of MMP2 protein] (PMID 36640941)
- the compound inhibits the reaction [Chloroquine results in decreased expression of MMP2 protein] (PMID 34278709)
- the compound inhibits the reaction [Hydroxychloroquine results in decreased expression of MMP2 protein] (PMID 34278709)
- Curcumin inhibits the reaction [the compound results in increased expression of MMP9 protein] (PMID 36640941)
- [(+)-JQ1 compound co-treated with the compound] affects the expression of MT1E mRNA (PMID 25307878)
- [(+)-JQ1 compound co-treated with the compound] affects the expression of MT1G mRNA (PMID 25307878)
- [(+)-JQ1 compound co-treated with the compound] affects the expression of MT1H mRNA (PMID 25307878)
- [(+)-JQ1 compound co-treated with the compound] affects the expression of MT1M mRNA (PMID 25307878)
- Curcumin promotes the reaction [the compound results in decreased phosphorylation of MTOR protein] (PMID 36640941)
- MTOR protein inhibits the reaction [the compound results in decreased activity of RPS6KB2 protein] (PMID 12087098)
- [Oxygen deficiency co-treated with the compound] results in decreased expression of MTOR protein (PMID 17968710)
- Sevoflurane promotes the reaction [the compound results in decreased phosphorylation of MTOR protein] (PMID 35472370)
- the compound affects the reaction [SLC31A1 protein affects the phosphorylation of MTOR protein] (PMID 37290678)
- [the compound co-treated with Photosensitizing Agents] affects the phosphorylation of MTOR protein (PMID 19125612)
- the compound inhibits the reaction [2,4,4'-trichlorobiphenyl results in increased expression of MTOR protein] (PMID 29518472)
- the compound inhibits the reaction [2,5,2',5'-tetrachlorobiphenyl results in increased expression of MTOR protein] (PMID 29518472)
- the compound inhibits the reaction [3,4,5-tri-O-(E)-caffeoylquinic acid analog results in increased phosphorylation of MTOR protein] (PMID 32156566)
- the compound inhibits the reaction [[Cadmium Chloride results in increased abundance of Cadmium] which results in increased expression of MTOR protein] (PMID 36336208)
- the compound inhibits the reaction [chromium hexavalent ion results in increased phosphorylation of MTOR protein] (PMID 30236763)
- the compound inhibits the reaction [Daunorubicin results in increased phosphorylation of MTOR protein] (PMID 21898527)
- the compound inhibits the reaction [[Dexamethasone co-treated with ascorbate-2-phosphate co-treated with beta-glycerophosphoric acid] affects the phosphorylation of MTOR protein] (PMID 23111315)
- the compound inhibits the reaction [Ketoglutaric Acids results in increased phosphorylation of MTOR protein] (PMID 31051157)
- the compound inhibits the reaction [Oxygen deficiency results in increased expression of MTOR mRNA] (PMID 17968710)
- the compound inhibits the reaction [Palmitic Acid results in increased activity of MTOR protein] (PMID 27133527)
- the compound inhibits the reaction [puerarin results in increased phosphorylation of MTOR protein] (PMID 27796870)
- the compound inhibits the reaction [Serotonin results in increased activity of MTOR protein] (PMID 27133527)
- the compound inhibits the reaction [SIRT3 protein results in increased phosphorylation of MTOR protein] (PMID 39291655)
- the compound inhibits the reaction [[[sodium arsenite results in increased abundance of Arsenic] which co-treated with Benzo(a)pyrene] results in increased phosphorylation of MTOR protein] (PMID 32802178)
- the compound inhibits the reaction [sodium arsenite results in increased phosphorylation of MTOR protein] (PMID 38574842)
- the compound promotes the reaction [Alpha-Amanitin results in decreased expression of and results in decreased phosphorylation of MTOR protein] (PMID 37329965)
- the compound promotes the reaction [Cisplatin results in decreased phosphorylation of MTOR protein] (PMID 18058806)
- the compound promotes the reaction [hydroquinone results in decreased phosphorylation of MTOR protein] (PMID 37148176)
- the compound promotes the reaction [Sevoflurane results in decreased phosphorylation of MTOR protein] (PMID 35472370)
- the compound results in decreased activity of [MTOR protein binds to RPTOR protein] (PMID 18776922)
- [the compound results in decreased activity of MTOR protein] inhibits the reaction [PDGFB protein results in increased phosphorylation of and results in increased activity of RPS6KB1 protein] (PMID 15919668)
- [the compound results in decreased activity of MTOR protein] which results in decreased activity of RPS6KB1 protein (PMID 14673156)
- [the compound results in decreased activity of MTOR protein] which results in decreased expression of PKM protein (PMID 22574221)
- [the compound results in decreased activity of MTOR protein] which results in decreased phosphorylation of RPS6KB1 protein (PMID 20169165, 22574221)
- [the compound results in decreased activity of MTOR protein] which results in decreased phosphorylation of RPS6 protein (PMID 17908691, 20169165)
- [the compound results in decreased activity of MTOR protein] which results in decreased phosphorylation of TP53 protein (PMID 11602639)
- [the compound results in decreased activity of MTOR protein] which results in increased susceptibility to afimoxifene (PMID 19016759)
- [the compound results in decreased activity of MTOR protein] which results in increased susceptibility to Fulvestrant (PMID 19016759)
- the compound results in decreased expression of and results in decreased phosphorylation of MTOR protein (PMID 37329965)
- the compound results in decreased phosphorylation of and results in increased expression of MTOR protein (PMID 23363784)
- [the compound results in decreased phosphorylation of MTOR protein] which results in decreased chemical synthesis of Reactive Oxygen Species (PMID 20680277)
- sodium arsenite promotes the reaction [the compound results in decreased expression of MTOR protein] (PMID 28888487)
- the compound inhibits the reaction [TP73 protein results in increased expression of MTURN mRNA] (PMID 21245298)
- [(+)-JQ1 compound co-treated with the compound] results in decreased expression of MYC protein (PMID 25307878)
- [(+)-JQ1 compound co-treated with the compound] results in increased expression of MYC mRNA (PMID 25307878)
- [the compound co-treated with Letrozole] results in decreased expression of MYC protein (PMID 20054642)
- the compound inhibits the reaction [TP73 protein results in increased expression of MYLK mRNA] (PMID 21245298)
- the compound inhibits the reaction [TP73 protein results in increased expression of MYOF mRNA] (PMID 21245298)
- [Fulvestrant co-treated with the compound] results in decreased expression of NDC80 mRNA (PMID 19016759)
- [Fulvestrant co-treated with the compound] results in decreased expression of NEK2 mRNA (PMID 19016759)
- the compound inhibits the reaction [Doxorubicin results in increased activity of NFKB1 protein] (PMID 15571967)
- the compound inhibits the reaction [Doxorubicin results in increased degradation of and results in decreased expression of NFKBIA protein] (PMID 15571967)
- the compound inhibits the reaction [Lipopolysaccharides results in increased phosphorylation of NFKBIA protein] (PMID 18789402)
- the compound inhibits the reaction [[Acrolein co-treated with Lipopolysaccharides] results in increased expression of NLRP3 protein] (PMID 30205151)
- [Fulvestrant co-treated with the compound] results in decreased expression of NME1 mRNA (PMID 19016759)
- the compound inhibits the reaction [TP73 protein results in increased expression of NMU mRNA] (PMID 21245298)
- Aspirin inhibits the reaction [the compound results in decreased expression of NOS3 protein] (PMID 19520256)
- Cilostazol inhibits the reaction [the compound results in decreased expression of NOS3 protein] (PMID 19520256)
- the compound inhibits the reaction [TP73 protein results in decreased expression of NR1H4 mRNA] (PMID 21245298)
- the compound inhibits the reaction [Ethanol results in decreased expression of NR5A1 protein] (PMID 29524503)
- the compound inhibits the reaction [TP73 protein results in increased expression of OXA1L mRNA] (PMID 21245298)
- [the compound co-treated with ovatodiolide] results in increased cleavage of PARP1 protein (PMID 38000454)
- the compound inhibits the reaction [[[ABT-737 co-treated with Benzo(a)pyrene] co-treated with [sodium arsenite results in increased abundance of Arsenic]] results in decreased cleavage of PARP1 protein] (PMID 32802178)
- the compound inhibits the reaction [Ethanol results in increased cleavage of PARP1 protein] (PMID 21410490)
- the compound inhibits the reaction [Rotenone results in increased cleavage of PARP1 protein] (PMID 19682553)
- the compound promotes the reaction [Artesunate results in increased cleavage of PARP1 protein] (PMID 33002460)
- the compound promotes the reaction [ovatodiolide results in increased cleavage of PARP1 protein] (PMID 38000454)
- the compound promotes the reaction [TP73 protein affects the activity of PAX8 protein] (PMID 21245298)
- [Fulvestrant co-treated with the compound] results in decreased expression of PCNA mRNA (PMID 19016759)
- [Resveratrol co-treated with the compound] results in increased stability of PDCD4 protein (PMID 24304514)
- the compound promotes the reaction [Tretinoin results in increased expression of PDCD4 protein] (PMID 17259349)
- the compound inhibits the reaction [PDGFB protein results in increased phosphorylation of and results in increased activity of RPS6KB1 protein] (PMID 15919668)
- the compound inhibits the reaction [PIK3CA protein modified form results in increased expression of PPP2R1B mRNA] (PMID 27542212)
- Wortmannin inhibits the reaction [the compound results in increased activity of PIK3CA protein] (PMID 16227402)
- [(+)-JQ1 compound co-treated with the compound] affects the expression of PIM1 mRNA (PMID 25307878)
- Curcumin inhibits the reaction [the compound results in increased expression of PKM protein] (PMID 36640941)
- the compound inhibits the reaction [[Cadmium Chloride results in increased abundance of Cadmium] which results in increased expression of PKM protein] (PMID 36336208)
- [[the compound co-treated with Cisplatin] results in increased expression of TP73 protein] which results in increased expression of PMAIP1 protein (PMID 20686837)
- PML protein results in decreased susceptibility to the compound (PMID 23440206)
- the compound inhibits the reaction [sodium arsenite affects the splicing of POLDIP3 mRNA] (PMID 39536963)
- the compound inhibits the reaction [TP73 protein results in increased expression of POLR1H mRNA] (PMID 21245298)
- [the compound co-treated with Cyclosporine] results in decreased expression of PPARG protein (PMID 17016853)
- [the compound co-treated with Tacrolimus] results in increased expression of PPARG protein (PMID 17016853)
- [the compound co-treated with Nanotubes, Carbon] results in decreased expression of PPARGC1A protein (PMID 39033796)
- the compound inhibits the reaction [Cadmium Chloride results in increased phosphorylation of and results in decreased methylation of PPP2CA protein] (PMID 26046303)
- the compound inhibits the reaction [Estradiol results in increased phosphorylation of PRKCA protein] (PMID 23000059)
- sodium arsenite promotes the reaction [the compound results in decreased phosphorylation of PRKCD protein] (PMID 20082316)
- the compound inhibits the reaction [PRKCG protein mutant form binds to PRKCG protein mutant form] (PMID 20398063)
- PRKCH results in decreased susceptibility to the compound (PMID 16832347)
- [Tetradecanoylphorbol Acetate results in increased activity of PRKCH protein] inhibits the reaction [the compound results in decreased phosphorylation of RPS6 protein] (PMID 16832347)
- [Decitabine co-treated with 2-(4-morpholinyl)-8-phenyl-4H-1-benzopyran-4-one co-treated with the compound] results in increased expression of PTEN mRNA (PMID 18622747)
- PTEN protein results in decreased susceptibility to the compound (PMID 19625624)
- the compound inhibits the reaction [Cadmium Chloride results in decreased expression of PTEN protein] (PMID 26046303)
- the compound inhibits the reaction [TNF protein results in decreased expression of PTEN protein] (PMID 31676321)
- [Fulvestrant co-treated with the compound] results in decreased expression of PTTG1 mRNA (PMID 19016759)
- [Fulvestrant co-treated with the compound] results in decreased expression of RAD51 mRNA (PMID 19016759)
- [7-hydroxystaurosporine co-treated with the compound] results in decreased expression of RAF1 protein (PMID 15767555)
- [the compound co-treated with Letrozole] results in decreased expression of RB1 protein (PMID 20054642)
- [the compound co-treated with TGFB1 protein] results in decreased phosphorylation of RB1 protein (PMID 14979923)
- [tanespimycin co-treated with the compound] results in decreased phosphorylation of RB1 protein (PMID 17121904)
- [TGFB1 protein co-treated with the compound] results in decreased phosphorylation of RB1 protein (PMID 17700525)
- [(+)-JQ1 compound co-treated with the compound] affects the expression of RCAN1 mRNA (PMID 25307878)
- the compound inhibits the reaction [3,4,5-tri-O-(E)-caffeoylquinic acid analog results in increased phosphorylation of RELA protein] (PMID 32156566)
- the compound inhibits the reaction [Doxorubicin results in increased activity of RELA protein] (PMID 15571967)
- the compound inhibits the reaction [Lipopolysaccharides affects the localization of RELA protein] (PMID 18789402)
- the compound inhibits the reaction [Lipopolysaccharides results in increased localization of RELA protein] (PMID 22003094)
- the compound inhibits the reaction [Lipopolysaccharides results in increased phosphorylation of RELA protein] (PMID 22003094)
- the compound promotes the reaction [TP73 protein affects the activity of REST protein] (PMID 21245298)
- the compound inhibits the reaction [TP73 protein results in decreased expression of RPL7P26 mRNA] (PMID 21245298)
- the compound promotes the reaction [TP73 protein binds to RPS27L promoter] (PMID 21245298)
- [Resveratrol co-treated with the compound] results in decreased phosphorylation of RPS6 protein (PMID 24304514)
- the compound inhibits the reaction [Ketoglutaric Acids results in increased phosphorylation of RPS6 protein] (PMID 31051157)
- the compound inhibits the reaction [Testosterone results in increased phosphorylation of RPS6 protein] (PMID 21036700)
- the compound inhibits the reaction [TNF protein results in increased phosphorylation of RPS6 protein] (PMID 31676321)
- TSC2 gene mutant form promotes the reaction [[Resveratrol co-treated with the compound] results in decreased phosphorylation of RPS6 protein] (PMID 24304514)
- TSC2 gene mutant form promotes the reaction [the compound results in decreased phosphorylation of RPS6 protein] (PMID 24304514)
- [Resveratrol co-treated with the compound] results in increased phosphorylation of RPS6KB1 protein (PMID 24304514)
- [the compound co-treated with 2-(4-morpholinyl)-8-phenyl-4H-1-benzopyran-4-one] results in decreased phosphorylation of RPS6KB1 protein (PMID 18622747)
- [the compound co-treated with Oxygen deficiency] results in decreased phosphorylation of RPS6KB1 protein (PMID 34717917)
- the compound inhibits the reaction [Acetaldehyde results in increased activity of RPS6KB1 protein] (PMID 16962100)
- the compound inhibits the reaction [arsenite results in increased phosphorylation of RPS6KB1 protein] (PMID 22215663)
- the compound inhibits the reaction [Cadmium Chloride results in increased phosphorylation of and results in increased activity of RPS6KB1 protein] (PMID 21984483)
- the compound inhibits the reaction [Cadmium Chloride results in increased phosphorylation of RPS6KB1 protein] (PMID 28302721)
- the compound inhibits the reaction [chromium hexavalent ion results in increased phosphorylation of RPS6KB1 protein] (PMID 30236763)
- the compound inhibits the reaction [cyanoginosin LR results in increased expression of RPS6KB1 protein modified form] (PMID 28984034)
- the compound inhibits the reaction [cyanoginosin LR results in increased phosphorylation of RPS6KB1 protein] (PMID 26506538)
- the compound inhibits the reaction [Daunorubicin results in increased phosphorylation of RPS6KB1 protein] (PMID 21898527)
- the compound inhibits the reaction [[Dexamethasone co-treated with ascorbate-2-phosphate co-treated with beta-glycerophosphoric acid] affects the phosphorylation of RPS6KB1 protein] (PMID 23111315)
- the compound inhibits the reaction [Ketoglutaric Acids results in increased phosphorylation of RPS6KB1 protein] (PMID 31051157)
- the compound inhibits the reaction [Orotic Acid results in increased phosphorylation of RPS6KB1 protein] (PMID 22863860)
- the compound inhibits the reaction [oxophenylarsine results in increased phosphorylation of RPS6KB1 protein] (PMID 16183647)
- the compound inhibits the reaction [puerarin results in increased phosphorylation of RPS6KB1 protein] (PMID 27796870)
- the compound inhibits the reaction [[[sodium arsenite results in increased abundance of Arsenic] which co-treated with Benzo(a)pyrene] results in increased phosphorylation of RPS6KB1 protein] (PMID 32802178)
- the compound inhibits the reaction [Testosterone results in increased phosphorylation of RPS6KB1 protein] (PMID 21036700)
- the compound inhibits the reaction [TNF protein results in increased phosphorylation of RPS6KB1 protein] (PMID 19567381, 31676321)
- the compound promotes the reaction [benzyloxycarbonylleucyl-leucyl-leucine aldehyde results in decreased phosphorylation of RPS6KB1 protein] (PMID 31645432)
- the compound promotes the reaction [sodium arsenite results in decreased phosphorylation of RPS6KB1 protein] (PMID 22869613)
- [the compound results in decreased activity of RPS6KB1 protein] which results in decreased abundance of Superoxides (PMID 21544240)
- [the compound results in decreased activity of RPS6KB1 protein] which results in increased abundance of Nitric Oxide (PMID 21544240)
- the compound results in decreased phosphorylation of and results in decreased activity of RPS6KB1 protein (PMID 15914125, 17616671)
- sodium arsenite promotes the reaction [the compound results in decreased phosphorylation of RPS6KB1 protein] (PMID 22869613)
- the compound inhibits the reaction [Phosphatidic Acids results in increased activity of RPS6KB2 protein] (PMID 12087098)
- the compound inhibits the reaction [Orotic Acid results in decreased phosphorylation of RPTOR protein] (PMID 22863860)
- the compound promotes the reaction [TP73 protein binds to RRAD promoter] (PMID 21245298)
- the compound inhibits the reaction [[Dexamethasone co-treated with ascorbate-2-phosphate co-treated with beta-glycerophosphoric acid] results in increased expression of RUNX2 mRNA] (PMID 23111315)
- [(+)-JQ1 compound co-treated with the compound] affects the expression of SCARNA23 mRNA (PMID 25307878)
- the compound inhibits the reaction [TP73 protein results in decreased expression of SCD mRNA] (PMID 21245298)
- the compound inhibits the reaction [chromium hexavalent ion results in increased expression of SEMA3A protein] (PMID 30236763)
- the compound inhibits the reaction [TP73 protein results in increased expression of SEMA3C mRNA] (PMID 21245298)
- the compound inhibits the reaction [TP73 protein results in decreased expression of SERPINE1 mRNA] (PMID 21245298)
- [(+)-JQ1 compound co-treated with the compound] affects the expression of SESN2 mRNA (PMID 25307878)
- Aspirin inhibits the reaction [the compound results in decreased expression of SIRT1 protein] (PMID 19520256)
- Cilostazol inhibits the reaction [the compound results in decreased expression of SIRT1 protein] (PMID 19520256)
- [(+)-JQ1 compound co-treated with the compound] results in decreased expression of SIRT1 protein (PMID 25307878)
- the compound inhibits the reaction [TP73 protein results in increased expression of SIRT2 mRNA] (PMID 21245298)
- the compound inhibits the reaction [SIRT3 protein results in decreased expression of SLC7A11 protein] (PMID 39291655)
- the compound inhibits the reaction [Rosiglitazone results in increased expression of and results in increased activity of SLC15A1 protein] (PMID 22108913)
- the compound inhibits the reaction [[Cadmium Chloride results in increased abundance of Cadmium] which results in increased expression of SLC2A1 protein] (PMID 36336208)
- the compound inhibits the reaction [Nanotubes, Carbon results in decreased expression of SLC7A11 protein] (PMID 39033796)
- the compound inhibits the reaction [TP73 protein results in increased expression of SMIM14 mRNA] (PMID 21245298)
- the compound inhibits the reaction [sodium arsenite results in increased expression of SNAI1 mRNA] (PMID 28888487)
- the compound inhibits the reaction [Paraquat results in increased expression of SNCA protein] (PMID 32306690)
- the compound inhibits the reaction [sodium arsenite results in decreased expression of SOD1 protein] (PMID 38574842)
- the compound inhibits the reaction [Ketoglutaric Acids results in increased expression of SPP1 protein] (PMID 31051157)
- [AICA ribonucleotide co-treated with the compound] results in increased expression of SQSTM1 protein (PMID 33070465)
- Curcumin inhibits the reaction [the compound results in decreased expression of SQSTM1 protein] (PMID 36640941)
- Resveratrol inhibits the reaction [the compound results in decreased expression of SQSTM1 protein] (PMID 24304514)
- [the compound co-treated with TNF protein] results in decreased expression of SQSTM1 protein (PMID 31676321)
- the compound inhibits the reaction [honokiol results in increased expression of SQSTM1 protein] (PMID 33550458)
- the compound inhibits the reaction [lead acetate results in increased expression of SQSTM1 protein] (PMID 34842334)
- the compound inhibits the reaction [ovatodiolide results in increased expression of SQSTM1 protein] (PMID 38000454)
- the compound inhibits the reaction [sodium arsenite results in increased expression of SQSTM1 protein] (PMID 39536963)
- the compound inhibits the reaction [VCP protein mutant form results in increased expression of SQSTM1 protein] (PMID 25884947)
- the compound promotes the reaction [2,4,4'-trichlorobiphenyl results in increased expression of SQSTM1 protein] (PMID 29518472)
- the compound promotes the reaction [2,5,2',5'-tetrachlorobiphenyl results in increased expression of SQSTM1 protein] (PMID 29518472)
- the compound promotes the reaction [Dexamethasone results in decreased expression of SQSTM1 protein] (PMID 33359579)
- the compound promotes the reaction [tris(1,3-dichloro-2-propyl)phosphate results in increased degradation of SQSTM1 protein] (PMID 28025121)
- the compound inhibits the reaction [methyllycaconitine results in increased expression of SRR protein] (PMID 24012499)
- the compound inhibits the reaction [TP73 protein results in increased expression of STARD10 mRNA] (PMID 21245298)
- the compound inhibits the reaction [Tretinoin results in increased activity of STS protein] (PMID 16178010)
- [TNF protein co-treated with the compound co-treated with benzyloxycarbonylleucyl-leucyl-leucine aldehyde] results in increased ubiquitination of SUV39H1 protein (PMID 31676321)
- [TNF protein co-treated with the compound] results in decreased expression of SUV39H1 protein (PMID 31676321)
- the compound inhibits the reaction [TP73 protein results in increased expression of SYT1 mRNA] (PMID 21245298)
- the compound inhibits the reaction [TP73 protein affects the activity of TAL1 protein] (PMID 21245298)

Compound: Sirolimus (MeSH D020123)
